Kinase or kinase group: TRKA (neurotrophic receptor tyrosine kinase 1)
Species: Homo sapiens
Database: Phospho.ELM

Substrates and sites (1):
- NTRK1 (neurotrophic receptor tyrosine kinase 1): Y496 LQGHIIENPQYFSDACVHHIK; Y676 IGDFGMSRDIYSTDYYRVGGR; Y680 GMSRDIYSTDYYRVGGRTMLP; Y681 MSRDIYSTDYYRVGGRTMLPI; Y791 LQALAQAPPVYLDVLG; PMID 11159935, 8155326
